# Isothipendyl (INN)
KEGG drug D08091
Also called: Actapront (TN)

Properties
* Formula: C16H19N3S
* Exact mass: 285.1300
* Mol weight: 285.41

Efficacy
* Antiallergic, H1 receptor antagonist

Targets
* HRH1

Pathways of the targets
* Neuroactive ligand-receptor interaction (hsa04080)

Interactions
* Drug interaction

Class
* Anti-allergic agent
* DG01557 Histamine receptor antagonist
* DG01482 Histamine receptor H1 antagonist

Comment
* Phenothiazine derivative
* ATC code: D04AA22 R06AD09
* Chemical structure group: DG00389

Cross-references
* CAS: 482-15-5
* PubChem: 96024781
* ChEMBL: CHEMBL2111066
* LigandBox: D08091
* NIKKAJI: J5.785A
